Kinetic measurements of one enzymatic reaction
Gibberella fujikuroi: polygalacturonase (EC 3.2.1.15), PGA (Q07181). Source: Study of the mode of action of endopolygalacturonase from Fusarium moniliforme (PMID 11410340).
  forward direction; rate law Michaelis-Menten; recombinant; pH 4, 30 °C; specific enz. activity 2.5e-06 katal l^-1, concentration(Pectate) 0.0005 to 0.01 M, Vmax 0.002451 katal g^-1, kcat/Km(Pectate) 7.656e+06 M^-1 s^-1, Km(Pectate) 1.6e-08 M, kcat 122.5 s^-1

Reaction: H2O + Pectate <-> Pectate + Trigalacturonate (SABIO-RK)